UMP biosynthesis via de novo pathway in Bos taurus (Bovine)

Class: Pyrimidine metabolism

Sub-pathway: orotate from (S)-dihydroorotate (quinone route)
Step 1 of 1: Dihydroorotate dehydrogenase (quinone), mitochondrial, gene DHODH, UniProt Q5E9W3, EC 1.3.5.2
  (S)-dihydroorotate + a quinone => orotate + a quinol [RHEA:30187] PMID:2540819, PMID:3733756
  ubiquinone-10 + (S)-dihydroorotate => ubiquinol-10 + orotate [RHEA:87711]
  Cofactors: FMN
  Location: Mitochondrion inner membrane; Single-pass membrane protein

Sub-pathway: UMP from orotate
Step 1 of 2: Uridine 5'-monophosphate synthase, gene UMPS, UniProt P31754, EC 2.4.2.10, 4.1.1.23
  orotate + 5-phospho-alpha-D-ribose 1-diphosphate => orotidine 5'-phosphate + diphosphate [RHEA:10380]
  orotidine 5'-phosphate + H(+) => UMP + CO2 [RHEA:11596]
  Evidence for the pathway: by similarity
Step 2 of 2: Uridine 5'-monophosphate synthase, gene UMPS, UniProt P31754, EC 2.4.2.10, 4.1.1.23
  orotate + 5-phospho-alpha-D-ribose 1-diphosphate => orotidine 5'-phosphate + diphosphate [RHEA:10380]
  orotidine 5'-phosphate + H(+) => UMP + CO2 [RHEA:11596]
  Function: Bifunctional enzyme catalyzing the last two steps of de novo pyrimidine biosynthesis, orotate phosphoribosyltransferase (OPRT), which converts orotate to orotidine-5'-monophosphate (OMP), and orotidine-5'-monophosphate decarboxylase (ODC), the terminal enzymatic reaction that decarboxylates OMP to uridine monophosphate (UMP).
  Evidence for the pathway: by similarity
